Elavl4 (ELAV like RNA binding protein 4)
Mus musculus, PhosphoSitePlus regulatory sites

Protein type: RNA-binding
UniProt: Q61701

Modified sites with a known effect (2):
- T149 phosphorylation: SGLPKTMtQKELEQL | domain RRM_1 | function: intracellular localization | process: translation, induced | note: ELAVL4 transport to dendrites | PMID 25692578
- T165 phosphorylation: SQYGRIItSRILVDQ | domain RRM_1 | function: intracellular localization | process: translation, induced | note: ELAVL4 transport to dendrites | PMID 25692578
